Tritolyl Phosphates
Salmo salar, Comparative Toxicogenomics Database, MeSH D014317

Tritolyl Phosphates binds to protein:
- NR1H3 (PMID 30090361)
